sorbinil
Homo sapiens, Comparative Toxicogenomics Database, MeSH C026411

Sorbinil results in decreased activity of protein:
- AKR1B1 (PMID 21334316)
- AKR1B10 (PMID 18325492)

Interactions in context:
- sorbinil inhibits the reaction [AKR1B1 protein results in increased expression of ACTA2 mRNA] (PMID 28137510)
- sorbinil inhibits the reaction [AKR1B1 protein results in decreased expression of CDH1 mRNA] (PMID 28137510)
- sorbinil inhibits the reaction [AKR1B1 protein results in increased expression of FN1 mRNA] (PMID 28137510)
- sorbinil inhibits the reaction [AKR1B1 protein results in increased expression of FN1 protein] (PMID 28137510)
- sorbinil inhibits the reaction [AKR1B1 protein results in increased phosphorylation of MAPK1 protein] (PMID 28137510)
- sorbinil inhibits the reaction [AKR1B1 protein results in increased phosphorylation of MAPK3 protein] (PMID 28137510)
- [sorbinil results in decreased activity of AKR1B1 protein] inhibits the reaction [Lipopolysaccharides results in increased abundance of Reactive Oxygen Species] (PMID 21334316)
- [sorbinil results in decreased activity of AKR1B1 protein] inhibits the reaction [Lipopolysaccharides results in increased secretion of Dinoprostone] (PMID 21334316)
- [sorbinil results in decreased activity of AKR1B1 protein] which results in decreased susceptibility to Lipopolysaccharides (PMID 21334316)
- [sorbinil results in decreased activity of AKR1B1 protein] which results in decreased susceptibility to TNF protein (PMID 21334316)
- sorbinil inhibits the reaction [AKR1B10 protein results in increased reduction of Daunorubicin] (PMID 19028477)
- sorbinil inhibits the reaction [AKR1B10 protein results in increased reduction of Glyceraldehyde] (PMID 19028477)
- sorbinil inhibits the reaction [[ALB protein binds to Fructosamine] which results in increased secretion of TNF protein] (PMID 30682331)
- sorbinil inhibits the reaction [Lipopolysaccharides results in increased secretion of CXCL8 protein] (PMID 21334316)
- sorbinil inhibits the reaction [TNF protein results in increased secretion of CXCL8 protein] (PMID 21334316)
- sorbinil inhibits the reaction [Lipopolysaccharides results in increased secretion of IL6 protein] (PMID 21334316)
- sorbinil inhibits the reaction [TNF protein results in increased secretion of IL6 protein] (PMID 21334316)
- sorbinil inhibits the reaction [TNF protein results in increased abundance of Reactive Oxygen Species] (PMID 21334316)
- sorbinil inhibits the reaction [TNF protein results in increased secretion of Dinoprostone] (PMID 21334316)

Effects on cell and tissue processes:
- sorbinil inhibits the reaction [Lipopolysaccharides results in increased positive regulation of apoptotic process], in Retinal Pigment Epithelium, Cell Line (PMID 25451566)
- sorbinil inhibits the reaction [[ALB protein binds to Fructosamine] which results in increased positive regulation of microglial cell migration], in Retina, Microglia, Cells, Cultured (PMID 30682331)
